MNXR167053: reaction in the MetaNetX namespace

Reaction: (2E)-13-methyltetradecenoyl-CoA + H2O = 3-hydroxyisopentadecanoyl-CoA
Mass and charge balanced.

The same reaction in each source database:
- Rhea 35355: 3-hydroxyisopentadecanoyl-CoA = (2E)-13-methyltetradecenoyl-CoA + H2O
